Reaction: UDPglucuronate + 4-tert-Octylphenol <-> Unknown + UDP (SABIO-RK)

Homo sapiens: glucuronosyltransferase (EC 2.4.1.17).
  - 4-tert-Octylphenol + UDPglucuronate => Unknown + UDP; pH 7.4, 37 °C; Vmax 6.333e-08 ± 9.167e-09 mol s^-1 g^-1, Km(4-tert-Octylphenol) 2.4e-05 M
Rattus norvegicus: glucuronosyltransferase (EC 2.4.1.17).
  - UDPglucuronate + 4-tert-Octylphenol => Unknown + UDP; pH 7.4, 37 °C; Km(4-tert-Octylphenol) 0.000139 M, Vmax 2.333e-09 ± 3.333e-10 mol s^-1 g^-1
  - 4-tert-Octylphenol + UDPglucuronate => Unknown + UDP; pH 7.4, 37 °C; Km(4-tert-Octylphenol) 0.000125 M, Vmax 4.583e-08 ± 1.217e-08 mol s^-1 g^-1
Rattus norvegicus: glucuronosyltransferase (EC 2.4.1.17), Ugt2b1 (P09875). Source: Differential metabolism of 4-n- and 4-tert-octylphenols in perfused rat liver (PMID 18625249).
  - 4-tert-Octylphenol + UDPglucuronate => UDP + Unknown; tissue liver; pH 7.4, 37 °C; Km(4-tert-Octylphenol) 5.7e-05 M, Vmax 1.283e-07 ± 9.667e-09 mol s^-1 g^-1
  - UDPglucuronate + 4-tert-Octylphenol => Unknown + UDP; tissue testis; pH 7.4, 37 °C; Km(4-tert-Octylphenol) 1.7e-05 M, Vmax 8.333e-10 ± 1.667e-10 mol s^-1 g^-1
  - UDPglucuronate + 4-tert-Octylphenol => Unknown + UDP; tissue liver; recombinant; pH 7.4, 37 °C; Vmax 1.86e-07 mol s^-1 g^-1, Km(4-tert-Octylphenol) 9.4e-05 M